A lipid-related gene of Mus musculus (LIPID MAPS Proteome Database).

EC Number: 6.2.1.2
Catalytic Activity: ATP + a carboxylate + CoA = AMP + diphosphate + an acyl-CoA.
Cofactor: Name=Mg(2+); Xref=ChEBI:CHEBI:18420; Evidence={ECO:0000250}; Name=Mn(2+); Xref=ChEBI:CHEBI:29035; Evidence={ECO:0000250};
Function: Has medium-chain fatty acid:CoA ligase activity with broad substrate specificity (in vitro). Acts on acids from C(4) to C(11) and on the corresponding 3-hydroxy- and 2,3- or 3,4- unsaturated acids (in vitro). {ECO:0000269 PubMed:11470804}.
Induction: Up-regulated in kidney by androgens. Down-regulated in kidney by estrogens. Levels in kidney are very low in female C57BL/6 mice and in castrated male C57BL/6, 129/SvJ and BALB/c mice. Constitutively expressed in liver. {ECO:0000269 PubMed:15525578, ECO:0000269 PubMed:9449642}.
Similarity: Belongs to the ATP-dependent AMP-binding enzyme family. {ECO:0000305}.
Subcellular Location: Mitochondrion matrix {ECO:0000269 PubMed:11470804, ECO:0000269 PubMed:15525578}.
Tissue Specificity: Detected in kidney (at protein level). Detected in kidney proximal tubules and in liver. Detected at low levels in testis, stomach, heart and lung. {ECO:0000269 PubMed:11470804, ECO:0000269 PubMed:15525578, ECO:0000269 PubMed:9449642, ECO:0000269 PubMed:9507200}.
KEGG pathways: Butanoate metabolism; Metabolic pathways
GO function: ATP binding (IEA); butyrate-CoA ligase activity (IEA); fatty acid ligase activity (IDA); metal ion binding (IEA)
GO process: fatty acid biosynthetic process (IDA)
GO component: mitochondrial matrix (IDA); mitochondrion (IDA)
Domains: AMP-binding enzyme C-terminal domain; AMP-binding, conserved site; AMP-dependent synthetase/ligase

The entry described above is Acsm3, acyl-CoA synthetase medium-chain family member 3 (Mus musculus).